# testis
Organism: Homo sapiens
Source: TFcensus, tissue

Members (43):
ARHGAP35, CREB1, CREM, DMRT1, DPF2, DR1, EZH2, FOXG1, FOXK2, FOXM1, GATA4, GMEB2, HIC2, KCMF1, KLF11, LEF1, NR0B1, NR1H3, NSD2, OSR2, OVOL2, PHF20, PKNOX1, PLAGL2, RFX2, SNAPC4, SOX5, SOX9, STAT5B, TCFL5, TSC22D2, WIZ, WT1, YBX3, ZBTB32, ZKSCAN4, ZNF280B, ZNF410, ZNF473, ZNF688, ZNF785, ZNF839, ZSCAN5A